Signaling by ERBB2 TMD/JMD mutants

Organism: Homo sapiens
Source: Reactome R-HSA-9665686

Parent pathway: Signaling by ERBB2 in Cancer

Recurrent missense mutations in regions encoding the transmembrane domain (TMD) and the juxtamembrane domain (JMD) are frequently reported in cancer. The ERBB2 TMD mutants include ERBB2 V659E, ERBB2 V659K, ERBB2 G660D, ERBB2 G660R, ERBB2 S653C, ERBB2 R677L and ERBB2 R678Q. The ERBB2 JMD mutants include ERBB2 E693K and ERBB2 Q709L. ERBB2 TMD mutants ERBB2 V659E, ERBB2 G660D and S653C (de Martino et al. 2014) are known to be activating. ERBB2 TMD/JMD mutants ERBB2 R678Q, ERBB2 E693K, and ERBB2 Q709L mutations may be activating when co-expressed with a wild type ERBB2 receptor (Pahuja et al. 2018). TMD and JMD mutations can activate ERBB2 signaling by improving the active dimer interface or by stabilizing the active conformation. TMD/JMD mutants that are activating in the presence of wild type ERBB2, such as ERBB2 R678Q, may form homodimers with the wild type ERBB2 (Pahuja et al. 2018).
Based on trans-autophosphorylation of ERBB2 and its dimerization partners EGFR and ERBB3, the following ERBB2 TMD/JMD mutants are assumed to form heterodimers with EGFR and ERBB3:
ERBB2 S653C (de Martino et al. 2014)
ERBB2 R678Q (Bose et al. 2013, Pahuja et al. 2018).
Phosphorylation of tyrosine residues in the C-tail of ERBB2 was shown for the following ERBB2 TMD/JMD mutants:
ERBB2 V659E (Pahuja et al. 2018);
ERBB2 V659K (Pahuja et al. 2018);
ERBB2 G660D (Pahuja et al. 2018);
ERBB2 G660R (Pahuja et al. 2018);
ERBB2 S653C (de Martino et al. 2014 - phosphorylation at Y1248 demonstrated);
ERBB2 R677L (Pahuja et al. 2018);
ERBB2 R678Q (Bose et al. 2013; de Martino et al. 2014 - phosphorylation at Y1248 demonstrated; Pahuja et al. 2018); ERBB2 Q709L (Pahuja et al. 2018)
Phosphorylation of tyrosine residues in the C-tail of EGFR was demonstrated for ERBB2 S653C (de Martino et al. 2014 - phosphorylation at Y1068) and ERBB2 R678Q (Bose et al. 2013; de Martino et al. 2014 - phosphorylation at Y1068).
Phosphorylation of tyrosine residues in the C-tail of ERBB3 was demonstrated for ERBB2 S653C (de Martino et al. 2014 - phosphorylation at Y1197) and ERBB2 R678Q (Bose et al. 2013; de Martino et al. 2014 - phosphorylation at Y1197).
Activation of downstream RAS signaling was shown for ERBB2 S653C (de Martino et al. 2014) and ERBB2 R678Q (Bose et al. 2013, de Martino et al. 2014) through activating tyrosine phosphorylation on ERKs (MAPK1 and MAPK3) and SHC1.
Activation of downstream PLCG1 signaling was demonstrated for ERBB2 R678Q, through activating tyrosine phosphorylation on PLCG1 (Bose et al. 2013).
Activation of PI3K/AKT signaling by ERBB2 TMD/JMD mutants has not been tested.
Signaling by ERBB2 V659K, ERBB2 G660D, ERBB2 G660R, ERBB2 R677L, ERBB2 E693K and ERBB2 Q709L has not been sufficiently studied and they are annotated as candidates.
The following ERBB2 TMD/JMD mutants are sensitive to the therapeutic antibody trastuzumab (herceptin):
ERBB2 V659E (Pahuja et al. 2018);
ERBB2 G660D (Pahuja et al. 2018);
ERBB2 G660R (Pahuja et al. 2018);
ERBB2 R678Q (Bose et al. 2013, Pahuja et al. 2018);
ERBB2 Q709L (Pahuja et al. 2018);
With respect to pertuzumab, a therapeutic antibody that block ligand-driven heterodimerization of ERBB2, ERBB2 R678Q is sensitive to pertuzumab, while ERBB2 V659E, ERBB2 G660D, ERBB2 G660R and probably ERBB2 Q709L are resistant (Pahuja et al. 2018).
The following ERBB2 TMD/JMD mutants are sensitive to lapatinib:
ERBB2 S653C (de Martino et al. 2014);
ERBB2 R678Q (Bose et al. 2013);
The following ERBB2 TMD/JMD mutants are sensitive to neratinib:
ERBB2 V659E (Pahuja et al. 2018);
ERBB2 G660D (Pahuja et al. 2018);
ERBB2 G660R (Pahuja et al. 2018);
ERBB2 R678Q (Bose et al. 2013, Pahuja et al. 2018);
ERBB2 Q709L (Pahuja et al. 2018);
The following ERBB2 TMD/JMD mutants are sensitive to afatinib:
ERBB2 G660D (Pahuja et al. 2018);
ERBB2 G660R (Pahuja et al. 2018);
ERBB2 S653C (de Martino et al. 2014);
ERBB2 R678Q (Pahuja et al. 2018);
ERBB2 Q709L (Pahuja et al. 2018).
References, PMID: 23220880, 30449325, 24971884

Steps, following the curated links (steps without a link are placed after those that make their inputs):

Reaction 1: ERBB2 TMD/JMD mutants hetrodimerize
TMD/JMD mutants that are activating in the presence of wild type ERBB2, such as ERBB2 R678Q, may form homodimers with the wild type ERBB2 (Pahuja et al. 2018).
Based on trans-autophosphorylation of ERBB2 and its dimerization partners EGFR and ERBB3, the following ERBB2 TMD/JMD mutants are assumed to form heterodimers with EGFR and ERBB3:
ERBB2 S653C (de Martino et al. 2014)
ERBB2 R678Q (Bose et al. 2013, Pahuja et al. 2018).
TMD/JMD mutants that are activating in the presence of wild type ERBB2, such as ERBB2 R678Q, may form homodimers with the wild type ERBB2 (Pahuja et al. 2018).
Signaling by ERBB2 V659E, ERBB2 V659K, ERBB2 G660D, ERBB2 G660R, ERBB2 R677L, ERBB2 E693K and ERBB2 Q709L has not been sufficiently studied and they are annotated as candidates.
Equation: Ligand-Activated EGFR,ERBB3,(ERBB4) [plasma membrane] + ERBB2 TMD/JMD mutants:ERBIN:HSP90:CDC37 [plasma membrane] -> HSP90 [cytosol] + CDC37 homodimer [cytosol] + ERBIN [plasma membrane] + ERBB2 TMD/JMD mutants:Ligand-Activated EGFR,ERBB3,(ERBB4) [plasma membrane]
Where:
  Ligand-Activated EGFR,ERBB3,(ERBB4) = any of EGF:EGFR, NRG1/2:ERBB3, NRGs/EGF-like ligands:ERBB4cyt1, NRGs/EGF-like ligands:ERBB4jmAcyt2
  EGF:EGFR = complex of EGFR, EGF
  NRG1/2:ERBB3 = complex of ERBB3-1, NRG1/2
  NRG1/2 = any of NRG2, NRG1
  NRG1 = any of NRG1, NRG1-10
  NRGs/EGF-like ligands:ERBB4cyt1 = complex of HER4 CYT-1 isoforms, NRGs/EGF-like ligands
  HER4 CYT-1 isoforms = any of ERBB4-1, ERBB4-2
  NRGs/EGF-like ligands = any of EGF-like growth factors, NRG1/2/3/4
  EGF-like growth factors = any of BTC(32-111), EREG(63-108), HBEGF(63-148)
  NRG1/2/3/4 = any of NRG1, NRG4, NRG2, NRG3
  NRGs/EGF-like ligands:ERBB4jmAcyt2 = complex of ERBB4-3, NRGs/EGF-like ligands
  ERBB2 TMD/JMD mutants:ERBIN:HSP90:CDC37 = complex of HSP90, CDC37 homodimer, ERBB2 TMD/JMD mutants, ERBIN
  HSP90 = complex of 2 HSP90AA1(2-732)
  CDC37 homodimer = complex of 2 CDC37
  ERBB2 TMD/JMD mutants = any of ERBB2 S653C, ERBB2 R678Q, ERBB2 V659E, ERBB2 V659K, ERBB2 G660D, ERBB2 G660R, ERBB2 R677L, ERBB2 E693K, ERBB2 Q709L
  ERBB2 TMD/JMD mutants:Ligand-Activated EGFR,ERBB3,(ERBB4) = complex of Ligand-Activated EGFR,ERBB3,(ERBB4), ERBB2 TMD/JMD mutants
References, PMID: 23220880, 30449325, 24971884
Leads to: step 2

Reaction 2: ERBB2 TMD/JMD heterodimers trans-autophosphorylate
Phosphorylation of tyrosine residues in the C-tail of ERBB2 was shown for the following ERBB2 TMD/JMD mutants:
ERBB2 V659E (Pahuja et al. 2018);
ERBB2 V659K (Pahuja et al. 2018);
ERBB2 G660D (Pahuja et al. 2018);
ERBB2 G660R (Pahuja et al. 2018);
ERBB2 S653C (de Martino et al. 2014 - phosphorylation at Y1248 demonstrated);
ERBB2 R677L (Pahuja et al. 2018);
ERBB2 R678Q (Bose et al. 2013; de Martino et al. 2014 - phosphorylation at Y1248 demonstrated; Pahuja et al. 2018); ERBB2 Q709L (Pahuja et al. 2018)
Phosphorylation of tyrosine residues in the C-tail of EGFR was demonstrated for ERBB2 S653C (de Martino et al. 2014 - phosphorylation at Y1068) and ERBB2 R678Q (Bose et al. 2013; de Martino et al. 2014 - phosphorylation at Y1068).
Phosphorylation of tyrosine residues in the C-tail of ERBB3 was demonstrated for ERBB2 S653C (de Martino et al. 2014 - phosphorylation at Y1197) and ERBB2 R678Q (Bose et al. 2013; de Martino et al. 2014 - phosphorylation at Y1197).
Signaling by ERBB2 V659K, ERBB2 G660D, ERBB2 G660R, ERBB2 R677L, ERBB2 E693K and ERBB2 Q709L has not been sufficiently studied and they are annotated as candidates.
Equation: 30 ATP [cytosol] + ERBB2 TMD/JMD mutants:Ligand-Activated EGFR,ERBB3,(ERBB4) [plasma membrane] -> 30 ADP [cytosol] + p-6Y-ERBB2 TMD/JMD mutants:Ligand-Activated p-EGFR,p-ERBB3,(p-ERBB4) [plasma membrane]
Catalyst: ERBB2 TMD/JMD mutants:Ligand-Activated EGFR,ERBB3,(ERBB4) [plasma membrane], protein tyrosine kinase activity (EC 2.7.10.2)
Where:
  p-6Y-ERBB2 TMD/JMD mutants:Ligand-Activated p-EGFR,p-ERBB3,(p-ERBB4) = complex of p-6Y-ERBB2 TMD/JMD mutants, Ligand-Activated p-EGFR,p-ERBB3,(p-ERBB4)
  p-6Y-ERBB2 TMD/JMD mutants = any of p-6Y-ERBB2 R678Q, p-6Y-ERBB2 S653C, p-6Y-ERBB2 E693K, p-6Y-ERBB2 G660D, p-6Y-ERBB2 G660R, p-6Y-ERBB2 Q709L, p-6Y-ERBB2 R677L, p-6Y-ERBB2 V659E, p-6Y-ERBB2 V659K
  p-6Y-ERBB2 R678Q: with O4'-phospho-L-tyrosine at 1023, O4'-phospho-L-tyrosine at 1139, O4'-phospho-L-tyrosine at 1196, O4'-phospho-L-tyrosine at 1221, O4'-phospho-L-tyrosine at 1222, O4'-phospho-L-tyrosine at 1248
  p-6Y-ERBB2 S653C: with O4'-phospho-L-tyrosine at 1023, O4'-phospho-L-tyrosine at 1139, O4'-phospho-L-tyrosine at 1196, O4'-phospho-L-tyrosine at 1221, O4'-phospho-L-tyrosine at 1222, O4'-phospho-L-tyrosine at 1248
  p-6Y-ERBB2 E693K: with O4'-phospho-L-tyrosine at 1023, O4'-phospho-L-tyrosine at 1139, O4'-phospho-L-tyrosine at 1196, O4'-phospho-L-tyrosine at 1221, O4'-phospho-L-tyrosine at 1222, O4'-phospho-L-tyrosine at 1248
  p-6Y-ERBB2 G660D: with O4'-phospho-L-tyrosine at 1023, O4'-phospho-L-tyrosine at 1139, O4'-phospho-L-tyrosine at 1196, O4'-phospho-L-tyrosine at 1221, O4'-phospho-L-tyrosine at 1222, O4'-phospho-L-tyrosine at 1248
  p-6Y-ERBB2 G660R: with O4'-phospho-L-tyrosine at 1023, O4'-phospho-L-tyrosine at 1139, O4'-phospho-L-tyrosine at 1196, O4'-phospho-L-tyrosine at 1221, O4'-phospho-L-tyrosine at 1222, O4'-phospho-L-tyrosine at 1248
  p-6Y-ERBB2 Q709L: with O4'-phospho-L-tyrosine at 1023, O4'-phospho-L-tyrosine at 1139, O4'-phospho-L-tyrosine at 1196, O4'-phospho-L-tyrosine at 1221, O4'-phospho-L-tyrosine at 1222, O4'-phospho-L-tyrosine at 1248
  p-6Y-ERBB2 R677L: with O4'-phospho-L-tyrosine at 1023, O4'-phospho-L-tyrosine at 1139, O4'-phospho-L-tyrosine at 1196, O4'-phospho-L-tyrosine at 1221, O4'-phospho-L-tyrosine at 1222, O4'-phospho-L-tyrosine at 1248
  p-6Y-ERBB2 V659E: with O4'-phospho-L-tyrosine at 1023, O4'-phospho-L-tyrosine at 1139, O4'-phospho-L-tyrosine at 1196, O4'-phospho-L-tyrosine at 1221, O4'-phospho-L-tyrosine at 1222, O4'-phospho-L-tyrosine at 1248
  p-6Y-ERBB2 V659K: with O4'-phospho-L-tyrosine at 1023, O4'-phospho-L-tyrosine at 1139, O4'-phospho-L-tyrosine at 1196, O4'-phospho-L-tyrosine at 1221, O4'-phospho-L-tyrosine at 1222, O4'-phospho-L-tyrosine at 1248
  Ligand-Activated p-EGFR,p-ERBB3,(p-ERBB4) = any of EGF:p-6Y-EGFR, NRG1/2:p-10Y-ERBB3, NRGs/EGF-like ligands:p-ERBB4cyt1, NRGs/EGF-like ligands:p-ERBB4cyt2
  EGF:p-6Y-EGFR = complex of p-6Y-EGFR, EGF
  p-6Y-EGFR: with O4'-phospho-L-tyrosine at 1016, O4'-phospho-L-tyrosine at 1069, O4'-phospho-L-tyrosine at 1092, O4'-phospho-L-tyrosine at 1110, O4'-phospho-L-tyrosine at 1172, O4'-phospho-L-tyrosine at 1197
  NRG1/2:p-10Y-ERBB3 = complex of NRG1/2, p-ERBB3
  p-ERBB3: with O4'-phospho-L-tyrosine at 1328, O4'-phospho-L-tyrosine at 1054, O4'-phospho-L-tyrosine at 1197, O4'-phospho-L-tyrosine at 1199, O4'-phospho-L-tyrosine at 1222, O4'-phospho-L-tyrosine at 1224, O4'-phospho-L-tyrosine at 1260, O4'-phospho-L-tyrosine at 1262, O4'-phospho-L-tyrosine at 1276, O4'-phospho-L-tyrosine at 1289
  NRGs/EGF-like ligands:p-ERBB4cyt1 = complex of p-ERBB4cyt1, NRGs/EGF-like ligands
  p-ERBB4cyt1 = any of p-ERBB4 JM-A CYT-1, p-ERBB4 JM-B CYT-1
  p-ERBB4 JM-A CYT-1: with O4'-phospho-L-tyrosine at 1056, O4'-phospho-L-tyrosine at 1188, O4'-phospho-L-tyrosine at 1242
  p-ERBB4 JM-B CYT-1: with O4'-phospho-L-tyrosine at 1046, O4'-phospho-L-tyrosine at 1178, O4'-phospho-L-tyrosine at 1232
  NRGs/EGF-like ligands:p-ERBB4cyt2 = complex of p-Y1172,Y1226-ERBB4 JM-A CYT-2 isoform, NRGs/EGF-like ligands
  p-Y1172,Y1226-ERBB4 JM-A CYT-2 isoform: with O4'-phospho-L-tyrosine at 1172, O4'-phospho-L-tyrosine at 1226
References, PMID: 23220880, 30449325, 24971884
Leads to: step 9, step 3, step 7

Reaction 3: Phosphorylated ERBB2 TMD/JMD heterodimers bind SHC1
Activation of downstream RAS signaling was shown for ERBB2 S653C (de Martino et al. 2014) and ERBB2 R678Q (Bose et al. 2013, de Martino et al. 2014) through activating tyrosine phosphorylation on ERKs (MAPK1 and MAPK3) and SHC1. It is assumed that heterodimers of ERBB2 TMD/JMD mutants, like the wild type ERBB2 heterodimers, bind SHC1.
Equation: p-6Y-ERBB2 TMD/JMD mutants (RAS):Ligand-Activated p-EGFR,p-ERBB3,(p-ERBB4) [plasma membrane] + SHC1(1-583) [cytosol] -> p-6Y-ERBB2 TMD/JMD mutants (RAS):Ligand-Activated p-EGFR,p-ERBB3,(p-ERBB4):SHC1 [plasma membrane]
Where:
  p-6Y-ERBB2 TMD/JMD mutants (RAS):Ligand-Activated p-EGFR,p-ERBB3,(p-ERBB4) = complex of p-6Y-ERBB2 TMD/JMD mutants (RAS), Ligand-Activated p-EGFR,p-ERBB3,(p-ERBB4)
  p-6Y-ERBB2 TMD/JMD mutants (RAS) = any of p-6Y-ERBB2 R678Q, p-6Y-ERBB2 S653C
  p-6Y-ERBB2 TMD/JMD mutants (RAS):Ligand-Activated p-EGFR,p-ERBB3,(p-ERBB4):SHC1 = complex of p-6Y-ERBB2 TMD/JMD mutants (RAS):Ligand-Activated p-EGFR,p-ERBB3,(p-ERBB4), SHC1(1-583)
References, PMID: 23220880, 24971884
Leads to: step 4

Reaction 4: Phosphorylated heterodimers of ERBB2 TMD/JMD mutants phosphorylate SHC1
Activation of downstream RAS signaling was shown for ERBB2 S653C (de Martino et al. 2014) and ERBB2 R678Q (Bose et al. 2013, de Martino et al. 2014) through activating tyrosine phosphorylation on ERKs (MAPK1 and MAPK3) and SHC1. It is assumed that heterodimers of ERBB2 TMD/JMD mutants, like the wild type ERBB2 heterodimers, bind to and phosphorylate SHC1.
Equation: p-6Y-ERBB2 TMD/JMD mutants (RAS):Ligand-Activated p-EGFR,p-ERBB3,(p-ERBB4):SHC1 [plasma membrane] + 2 ATP [cytosol] -> p-6Y-ERBB2 TMD/JMD mutants:Ligand-Activated p-EGFR,p-ERBB3,(p-ERBB4):p-SHC1 [plasma membrane] + 2 ADP [cytosol]
Catalyst: p-6Y-ERBB2 TMD/JMD mutants (RAS):Ligand-Activated p-EGFR,p-ERBB3,(p-ERBB4):SHC1 [plasma membrane], protein tyrosine kinase activity (EC 2.7.10.2)
Where:
  p-6Y-ERBB2 TMD/JMD mutants:Ligand-Activated p-EGFR,p-ERBB3,(p-ERBB4):p-SHC1 = complex of p-Y349,Y350-SHC1, p-6Y-ERBB2 TMD/JMD mutants (RAS):Ligand-Activated p-EGFR,p-ERBB3,(p-ERBB4)
  p-Y349,Y350-SHC1: with O4'-phospho-L-tyrosine at 349, O4'-phospho-L-tyrosine at 350
References, PMID: 23220880, 24971884
Leads to: step 5

Reaction 5: Phosphorylated heterodimers of ERBB2 TMD/JMD mutants recruit GRB2:SOS1 through SHC1
Activation of downstream RAS signaling was shown for ERBB2 S653C (de Martino et al. 2014) and ERBB2 R678Q (Bose et al. 2013, de Martino et al. 2014) through activating tyrosine phosphorylation on ERKs (MAPK1 and MAPK3) and SHC1. It is assumed that heterodimers of ERBB2 TMD/JMD mutants, like the wild type ERBB2 heterodimers, bind to and phosphorylate SHC1, leading to the recruitment of the GRB2:SOS1 complex.
Equation: GRB2-1:SOS1 [cytosol] + p-6Y-ERBB2 TMD/JMD mutants:Ligand-Activated p-EGFR,p-ERBB3,(p-ERBB4):p-SHC1 [plasma membrane] -> p-6Y-ERBB2 TMD/JMD mutants:Ligand-Activated p-EGFR,p-ERBB3,(p-ERBB4):p-SHC1:GRB2:SOS1 [plasma membrane]
Where:
  GRB2-1:SOS1 = complex of GRB2-1, SOS1
  p-6Y-ERBB2 TMD/JMD mutants:Ligand-Activated p-EGFR,p-ERBB3,(p-ERBB4):p-SHC1:GRB2:SOS1 = complex of GRB2-1:SOS1, p-6Y-ERBB2 TMD/JMD mutants:Ligand-Activated p-EGFR,p-ERBB3,(p-ERBB4):p-SHC1
References, PMID: 23220880, 24971884
Leads to: step 6

Reaction 6: RAS activation by SOS1 bound to phosphorylated heterodimers of ERBB2 TMD/JMD mutants
Activation of downstream RAS signaling was shown for ERBB2 S653C (de Martino et al. 2014) and ERBB2 R678Q (Bose et al. 2013, de Martino et al. 2014) through activating tyrosine phosphorylation on ERKs (MAPK1 and MAPK3) and SHC1. It is assumed that heterodimers of ERBB2 TMD/JMD mutants, like the wild type ERBB2 heterodimers, bind to and phosphorylate SHC1, leading to the recruitment of the GRB2:SOS1 complex and activation of RAS through guanyl nucleotide exchange.
Equation: p21 RAS:GDP [plasma membrane] + GTP [cytosol] -> GDP [cytosol] + p21 RAS:GTP [plasma membrane]
Catalyst: p-6Y-ERBB2 TMD/JMD mutants:Ligand-Activated p-EGFR,p-ERBB3,(p-ERBB4):p-SHC1:GRB2:SOS1 [plasma membrane], guanyl-nucleotide exchange factor activity
Where:
  p21 RAS:GDP = complex of GDP, mature p21 RAS
  mature p21 RAS = any of S-Farn-Me-PalmS KRAS4A, S-Farn-Me PalmS NRAS, S-Farn-Me-2xPalmS HRAS, S-Farn-Me KRAS4B
  S-Farn-Me-PalmS KRAS4A: with S-farnesyl-L-cysteine methyl ester at 186, S-palmitoyl-L-cysteine at 180
  S-Farn-Me PalmS NRAS: with S-farnesyl-L-cysteine methyl ester at 186, S-palmitoyl-L-cysteine at 181
  S-Farn-Me-2xPalmS HRAS: with S-farnesyl-L-cysteine methyl ester at 186, S-palmitoyl-L-cysteine at 181, S-palmitoyl-L-cysteine at 184
  S-Farn-Me KRAS4B: with S-farnesyl-L-cysteine methyl ester at 185
  p21 RAS:GTP = complex of GTP, mature p21 RAS
References, PMID: 23220880, 24971884

Reaction 7: Phosphorylated heterodimers of ERBB2 TMD/JMD mutants and EGFR bind PLCG1
Activation of downstream PLCG1 signaling was demonstrated for ERBB2 R678Q, through activating tyrosine phosphorylation on PLCG1 (Bose et al. 2013). It is assumed that the heterodimer of ERBB2 R678Q and EGFR, like the wild type ERBB2:EGFR heterodimer, binds PLCG1.
Equation: p-6Y-ERBB2 R678Q:EGF:p-6Y-EGFR [plasma membrane] + PLCG1 [cytosol] -> p-6Y-ERBB2 R678Q:EGF:p-6Y-EGFR:PLCG1 [plasma membrane]
Where:
  p-6Y-ERBB2 R678Q:EGF:p-6Y-EGFR = complex of p-6Y-ERBB2 R678Q, EGF:p-6Y-EGFR
  p-6Y-ERBB2 R678Q:EGF:p-6Y-EGFR:PLCG1 = complex of p-6Y-ERBB2 R678Q:EGF:p-6Y-EGFR, PLCG1
References, PMID: 23220880
Leads to: step 8

Reaction 8: Phosphorylated heterodimers of ERBB2 TMD/JMD mutants and EGFR phosphorylate PLCG1
Activation of downstream PLCG1 signaling was demonstrated for ERBB2 R678Q, through activating tyrosine phosphorylation on PLCG1 (Bose et al. 2013). It is assumed that the heterodimer of ERBB2 R678Q and EGFR, like the wild type ERBB2:EGFR heterodimer, binds to and phosphorylates PLCG1, leading to activation of PLCgamma1 signaling.
Equation: p-6Y-ERBB2 R678Q:EGF:p-6Y-EGFR:PLCG1 [plasma membrane] + 4 ATP [cytosol] -> p-6Y-ERBB2 R678Q:EGF:p-6Y-EGFR [plasma membrane] + 4 ADP [cytosol] + p-PLCG1 [plasma membrane]
Catalyst: p-6Y-ERBB2 R678Q:EGF:p-6Y-EGFR:PLCG1 [plasma membrane], protein tyrosine kinase activity (EC 2.7.10.2)
Where:
  p-PLCG1: with O4'-phospho-L-tyrosine at 472, O4'-phospho-L-tyrosine at 771, O4'-phospho-L-tyrosine at 783, O4'-phospho-L-tyrosine at 1253
References, PMID: 23220880

Reaction 9: Phosphorylated heterodimers of ERBB2 TMD/JMD mutants and EGFR bind GRB2:SOS1
Activation of downstream RAS signaling was shown for ERBB2 S653C (de Martino et al. 2014) and ERBB2 R678Q (Bose et al. 2013, de Martino et al. 2014) through activating tyrosine phosphorylation on ERKs (MAPK1 and MAPK3). It is assumed that heterodimers of ERBB2 TMD/JMD mutants and EGFR, like the wild type ERBB2:EGFR heterodimers, directly bind to GRB:SOS1 complex.
Equation: GRB2-1:SOS1 [cytosol] + p-6Y-ERBB2 TMD/JMD mutants (RAS):EGF:p-6Y-EGFR [plasma membrane] -> p-6Y-ERBB2 TMD/JMD mutants (RAS):EGF:p-6Y-EGFR:GRB2:SOS1 [plasma membrane]
Where:
  p-6Y-ERBB2 TMD/JMD mutants (RAS):EGF:p-6Y-EGFR = complex of p-6Y-ERBB2 TMD/JMD mutants (RAS), EGF:p-6Y-EGFR
  p-6Y-ERBB2 TMD/JMD mutants (RAS):EGF:p-6Y-EGFR:GRB2:SOS1 = complex of GRB2-1:SOS1, p-6Y-ERBB2 TMD/JMD mutants (RAS):EGF:p-6Y-EGFR
References, PMID: 23220880, 24971884
Leads to: step 10

Reaction 10: RAS activation by SOS1 bound to phosphorylated heterodimers of ERBB2 TMD/JMD mutants and EGFR
Activation of downstream RAS signaling was shown for ERBB2 S653C (de Martino et al. 2014) and ERBB2 R678Q (Bose et al. 2013, de Martino et al. 2014) through activating tyrosine phosphorylation on ERKs (MAPK1 and MAPK3). It is assumed that heterodimers of ERBB2 TMD/JMD mutants and EGFR, like the wild type ERBB2:EGFR heterodimers, directly bind to GRB:SOS1 complex, resulting in activation of RAS signaling to guanyl nucleotide exchange on RAS.
Equation: p21 RAS:GDP [plasma membrane] + GTP [cytosol] -> GDP [cytosol] + p21 RAS:GTP [plasma membrane]
Catalyst: p-6Y-ERBB2 TMD/JMD mutants (RAS):EGF:p-6Y-EGFR:GRB2:SOS1 [plasma membrane], guanyl-nucleotide exchange factor activity
References, PMID: 23220880, 24971884

Reaction 11: ERBB2 TMD/JMD mutants bind TKIs
The following ERBB2 TMD/JMD mutants are sensitive to lapatinib:
ERBB2 S653C (de Martino et al. 2014);
ERBB2 R678Q (Bose et al. 2013);
The following ERBB2 TMD/JMD mutants are sensitive to neratinib:
ERBB2 V659E (Pahuja et al. 2018);
ERBB2 G660D (Pahuja et al. 2018);
ERBB2 G660R (Pahuja et al. 2018);
ERBB2 R678Q (Bose et al. 2013, Pahuja et al. 2018);
ERBB2 Q709L (Pahuja et al. 2018);
The following ERBB2 TMD/JMD mutants are sensitive to afatinib:
ERBB2 G660D (Pahuja et al. 2018);
ERBB2 G660R (Pahuja et al. 2018);
ERBB2 S653C (de Martino et al. 2014);
ERBB2 R678Q (Pahuja et al. 2018);
ERBB2 Q709L (Pahuja et al. 2018).
Equation: Anti-ERBB2 TKIs [cytosol] + ERBB2 TMD/JMD mutants (TKI sensitive):ERBIN:HSP90:CDC37 [plasma membrane] -> ERBB2 TMD/JMD mutants (TKI sensitive):TKI:ERBIN:HSP90:CDC37 [plasma membrane]
Where:
  Anti-ERBB2 TKIs = any of Afatinib, HKI-272, Tykerb
  Afatinib = afatinib [Guide to Pharmacology:5667]
  HKI-272 = neratinib [Guide to Pharmacology:5686]
  Tykerb = lapatinib [Guide to Pharmacology:5692]
  ERBB2 TMD/JMD mutants (TKI sensitive):ERBIN:HSP90:CDC37 = complex of HSP90, CDC37 homodimer, ERBB2 TMD/JMD mutants (TKI sensitive), ERBIN
  ERBB2 TMD/JMD mutants (TKI sensitive) = any of ERBB2 TMD/JMD mutants (afatinib), ERBB2 TMD/JMD mutants (lapatinib), ERBB2 TMD/JMD mutants (neratinib)
  ERBB2 TMD/JMD mutants (afatinib) = any of ERBB2 S653C, ERBB2 G660D, ERBB2 G660R, ERBB2 R678Q, ERBB2 Q709L
  ERBB2 TMD/JMD mutants (lapatinib) = any of ERBB2 S653C, ERBB2 R678Q
  ERBB2 TMD/JMD mutants (neratinib) = any of ERBB2 V659E, ERBB2 R678Q, ERBB2 G660D, ERBB2 G660R, ERBB2 Q709L
  ERBB2 TMD/JMD mutants (TKI sensitive):TKI:ERBIN:HSP90:CDC37 = complex of HSP90, ERBB2 TMD/JMD mutants (TKI sensitive):TKIs, CDC37 homodimer, ERBIN
  ERBB2 TMD/JMD mutants (TKI sensitive):TKIs = any of ERBB2 TMD/JMD mutants (afatinib):afatinib, ERBB2 TMD/JMD mutants (lapatinib):lapatinib, ERBB2 TMD/JMD mutants (neratinib):neratinib
  ERBB2 TMD/JMD mutants (afatinib):afatinib = complex of Afatinib, ERBB2 TMD/JMD mutants (afatinib)
  ERBB2 TMD/JMD mutants (lapatinib):lapatinib = complex of Tykerb, ERBB2 TMD/JMD mutants (lapatinib)
  ERBB2 TMD/JMD mutants (neratinib):neratinib = complex of ERBB2 TMD/JMD mutants (neratinib), HKI-272
References, PMID: 23220880, 30449325, 24971884

Reaction 12: ERBB2 TMD/JMD mutants bind trastuzumab
The following ERBB2 TMD/JMD mutants are sensitive to the therapeutic antibody trastuzumab (herceptin):
ERBB2 V659E (Pahuja et al. 2018);
ERBB2 G660D (Pahuja et al. 2018);
ERBB2 G660R (Pahuja et al. 2018);
ERBB2 R678Q (Bose et al. 2013, Pahuja et al. 2018);
ERBB2 Q709L (Pahuja et al. 2018);
Equation: ERBB2 TMD/JMD mutants (trastuzumab):ERBIN:HSP90:CDC37 [plasma membrane] + D5v8 (5082) [extracellular region] -> ERBB2 TMD/JMD mutants (trastuzumab):trastuzumab:ERBIN:HSP90:CDC37 [plasma membrane]
Where:
  ERBB2 TMD/JMD mutants (trastuzumab):ERBIN:HSP90:CDC37 = complex of HSP90, CDC37 homodimer, ERBIN, ERBB2 TMD/JMD mutants (trastuzumab)
  ERBB2 TMD/JMD mutants (trastuzumab) = any of ERBB2 V659E, ERBB2 G660D, ERBB2 G660R, ERBB2 R678Q, ERBB2 Q709L
  ERBB2 TMD/JMD mutants (trastuzumab):trastuzumab:ERBIN:HSP90:CDC37 = complex of HSP90, ERBB2 TMD/JMD mutants (trastuzumab):trastuzumab, CDC37 homodimer, ERBIN
  ERBB2 TMD/JMD mutants (trastuzumab):trastuzumab = complex of ERBB2 TMD/JMD mutants (trastuzumab), D5v8 (5082)
References, PMID: 23220880, 30449325

Reaction 13: ERBB2 TMD/JMD mutants bind pertuzumab
ERBB2 R678Q is sensitive to pertuzumab (Pahuja et al. 2018).
Equation: pertuzumab (5046) [extracellular region] + ERBB2 R678Q:ERBIN:HSP90:CDC37 [plasma membrane] -> ERBB2 R678Q:pertuzumab:ERBIN:HSP90:CDC37 [plasma membrane]
Where:
  ERBB2 R678Q:ERBIN:HSP90:CDC37 = complex of HSP90, ERBB2 R678Q, CDC37 homodimer, ERBIN
  ERBB2 R678Q:pertuzumab:ERBIN:HSP90:CDC37 = complex of HSP90, CDC37 homodimer, ERBIN, ERBB2 R678Q:pertuzumab
  ERBB2 R678Q:pertuzumab = complex of ERBB2 R678Q, pertuzumab (5046)
References, PMID: 30449325

Participating genes (24): 5046, 5082, BTC, CDC37, EGF, EGFR, ERBB2, ERBB3, ERBB4, ERBIN, EREG, GRB2, HBEGF, HRAS, HSP90AA1, KRAS, NRAS, NRG1, NRG2, NRG3, NRG4, PLCG1, SHC1, SOS1